Regulon: CueR regulon
Organism: Agrobacterium tumefaciens str. C58 (Cereon)
Source: RegPrecise 3
Regulator type: Transcription factor
Regulation mode: activator (repressor)
Size: 5 genes in 2 operons
Method: comparative genomics reconstruction; positions are relative to the first gene's start codon
Biological process: Copper resistance
Effector: Copper ion, (Cu+)
Regulator family: MerR
Regulator locus tag: Atu1197, Atu0938
Regulog: CueR - Rhizobiales

Regulated operons:
- copA-COG2871-cueR. Site: ACCTTGCCACGATGGGAAGCC at -54 (score 5.4). Genes: copA (Atu1195): Copper-translocating P-type ATPase (EC 3.6.3.4); COG2871 (Atu1196): Putative oxidoreductase; cueR (Atu1197): Copper-responsive transcriptional regulator, MerR family.
- copA-cueR. Site: ACCTTCCCATCATGGGAAGCC at -110 (score 5.6). Genes: copA (Atu0937): Copper-translocating P-type ATPase (EC 3.6.3.4); cueR (Atu0938): Copper-responsive transcriptional regulator, MerR family.
